IRAK1BP1 (interleukin 1 receptor associated kinase 1 binding protein 1)
Homo sapiens, CollecTRI2

Regulator class: candidate transcription cofactor
Content: signed links from curated resources and from text mining of abstracts (ExTRI2); counts in brackets are statements of an increase or a decrease

Targets with no sign in the literature, given a positive sign by the database's default rules (1):
- TNF (tumor necrosis factor): ExTRI2; PMID 23630580
